Type: synthetic organic

Targets:
- leucine rich repeat kinase 2 [LRRK2] (inhibitor, inhibition; pIC50 9.0; human; PMID 33197196)
- leucine rich repeat kinase 2 [LRRK2] (inhibitor, inhibition; pIC50 6.8; human; PMID 33197196)

Ligand: EB-42168